MAPK cascade and its role in sustaining proliferative signalling and promoting cell survival in prostate cancer cells
Decoding the Raf-Mek-Erk-Rsk pathway in prostate cancer: from molecular mechanisms to clinical opportunities. Nick R. Waldron, et al. Br J Cancer. 2026 May 13;135(2). PMC13310857, F1

Created in BioRender. Silva, D. (2026)https://BioRender.com/jqkn0d4. The MAPK pathway cascade is initiated by ligand dependent and independent means. In ligand dependent activation as illustrated, signalling via cell surface receptors such as EGFR or G-coupled protein receptors initiates the phosphorylation cascade. Activation of the MAPK pathway is implicated in prostate cancer development, proliferation and treatment resistance. MAPK signalling interacts with the intrinsic apoptosis proteins to promote a pro-survival phenotype. This is through both increased expression of anti-apoptotic proteins and down-regulation (through post-translational modifications) of pro-apoptotic members. MAPK activation drives cell proliferation through promoting cell cycle progression, especially at G1/S, in RB dependent (transcriptional induction of Cyclin D) and RB independent (RSK phosphorylation of TRIM28) mechanisms. Finally, evidence suggests MAPK driven phosphorylation of YB1 may promote the AR transcriptional programme

Possible Homo sapiens genes, matched automatically to the figure's text: BAD, EGFR, GRB2, CDK4, CDK6, RB1, AR, CDK2
